RPL32 (SGD:S000000188)
GO-CAM causal activity model. Organism: Saccharomyces cerevisiae S288C.

Annotated activities:
- RPL32 acts in cytoplasmic translation [PMID 11983894]
- RPL32 has structural constituent of ribosome [PMID 11983894]
Other statements:
- RPL32 (part of cytosolic large ribosomal subunit) [PMID 11983894]